Organism: Shigella sonnei (strain Ss046)

Sub-pathway: D-glyceraldehyde 3-phosphate and acetaldehyde from 2-deoxy-alpha-D-ribose 1-phosphate
Step 1 of 2: Phosphopentomutase, gene deoB (SSON_4534), UniProt Q3YU10, EC 5.4.2.7
  2-deoxy-alpha-D-ribose 1-phosphate = 2-deoxy-D-ribose 5-phosphate [RHEA:27658]
  alpha-D-ribose 1-phosphate = D-ribose 5-phosphate [RHEA:18793]
  Cofactors: Mn(2+)
  Location: Cytoplasm
  Function: Isomerase that catalyzes the conversion of deoxy-ribose 1-phosphate (dRib-1-P) and ribose 1-phosphate (Rib-1-P) to deoxy-ribose 5-phosphate (dRib-5-P) and ribose 5-phosphate (Rib-5-P), respectively.
  Evidence for the pathway: by sequence model
Step 2 of 2: Deoxyribose-phosphate aldolase, gene deoC (SSON_4532), UniProt Q3YU12, EC 4.1.2.4
  2-deoxy-D-ribose 5-phosphate = D-glyceraldehyde 3-phosphate + acetaldehyde [RHEA:12821]
  Location: Cytoplasm
  Function: Catalyzes a reversible aldol reaction between acetaldehyde and D-glyceraldehyde 3-phosphate to generate 2-deoxy-D-ribose 5-phosphate.
  Evidence for the pathway: by sequence model

Pathway: 2-deoxy-D-ribose 1-phosphate degradation (carbohydrate degradation) in Shigella sonnei (strain Ss046).
